One subsystem of Model Exported from COBRA Toolbox (BioModels MODEL2408040004), a genome-scale metabolic model of an unnamed organism: 53 reactions and 20 genes.

- H2O + L-Glutamine + 5-Phospho-alpha-D-ribose 1-diphosphate → L-Glutamate + Pyrophosphate + 5-Phosphoribosylamine in the cytoplasm. PUR1 (EC 2.4.2.14), encoded by COBRAProtein238.
- Adenosine 5'-triphosphate + Glycine + 5-Phosphoribosylamine → Adenosine 5'-diphosphate + Orthophosphate + 5'-Phosphoribosylglycinamide in the cytoplasm. PUR2 (EC 6.3.4.13), encoded by COBRAProtein239.
- Adenosine 5'-triphosphate + L-Aspartate + 1-(5-Phospho-D-ribosyl)-5-amino-4-imidazolecarboxylate ⇌ Adenosine 5'-diphosphate + Orthophosphate + 1-(5'-Phosphoribosyl)-5-amino-4-(N-succinocarboxamide)-imidazole in the cytoplasm. PUR7 (EC 6.3.2.6), encoded by COBRAProtein243.
- Adenosine 5'-triphosphate + Adenosine 5'-monophosphate ⇌ 2 Adenosine 5'-diphosphate in the cytoplasm. PUR13 (EC 2.7.4.3), encoded by COBRAProtein248.
- Adenosine 5'-triphosphate + Deoxythymidine 5'-diphosphate ⇌ Adenosine 5'-diphosphate + Deoxythymidine 5'-triphosphate in the cytoplasm. PUR16 (EC 2.7.4.6), no gene assigned. Need to blast search
- Adenosine 5'-diphosphate + Reduced thioredoxin → H2O + 2'-Deoxyadenosine 5'-diphosphate + Oxidized thioredoxin in the cytoplasm. PUR17 (EC 1.17.4.1), encoded by COBRAProtein251.
- Phosphoenolpyruvate + 2'-Deoxyadenosine 5'-diphosphate ⇌ Pyruvate + 2'-Deoxyadenosine 5'-triphosphate in the cytoplasm. PUR15 (EC 2.7.1.40), no gene assigned.
- Phosphoenolpyruvate + Guanosine 5'-diphosphate ⇌ Pyruvate + Guanosine 5'-triphosphate in the cytoplasm. PUR34 (EC 2.7.1.40), no gene assigned.
- L-Aspartate + Inosine 5'-monophosphate + Guanosine 5'-triphosphate → Orthophosphate + N6-(1,2-Dicarboxyethyl)-AMP + Guanosine 5'-diphosphate in the cytoplasm. PUR11 (EC 6.3.4.4), encoded by COBRAProtein247.
- N6-(1,2-Dicarboxyethyl)-AMP → Adenosine 5'-monophosphate + Fumarate in the cytoplasm. PUR12 (EC 4.3.2.2), encoded by COBRAProtein244.
- H2O + Adenosine 5'-monophosphate → Orthophosphate + Adenosine in the cytoplasm. PUR38 (EC 3.1.3.5), encoded by COBRAProtein260.
- Orthophosphate + Adenosine ⇌ D-Ribose 1-phosphate + Adenine in the cytoplasm. PUR22 (EC 2.4.2.1), encoded by COBRAProtein252.
- H2O + Adenine → Ammonia + Hypoxanthine in the cytoplasm. PUR24 (EC 3.5.4.2), encoded by COBRAProtein253.
- Orthophosphate + Deoxyinosine ⇌ 2-Deoxy-D-ribose 1-phosphate + Hypoxanthine in the cytoplasm. PUR20 (EC 2.4.2.1), encoded by COBRAProtein252.
- 2-Deoxy-D-ribose 1-phosphate + Guanine ⇌ Orthophosphate + Deoxyguanosine in the cytoplasm. PUR50 (EC 2.4.2.1), encoded by COBRAProtein252.
- H2O + dGMP ⇌ Orthophosphate + Deoxyguanosine in the cytoplasm. PUR49 (EC 3.1.3.5), encoded by COBRAProtein260.
- Orthophosphate + Inosine ⇌ D-Ribose 1-phosphate + Hypoxanthine in the cytoplasm. PUR21 (EC 2.4.2.1), encoded by COBRAProtein252.
- 5-Phospho-alpha-D-ribose 1-diphosphate + Hypoxanthine ⇌ Pyrophosphate + Inosine 5'-monophosphate in the cytoplasm. PUR25 (EC 2.4.2.8), encoded by COBRAProtein254.
- 1-(5'-Phosphoribosyl)-5-formamido-4-imidazolecarboxamide ⇌ H2O + Inosine 5'-monophosphate in the cytoplasm. PUR10 (EC 3.5.4.10), no gene assigned.
- H2O + NAD+ + Inosine 5'-monophosphate → Hydron + NADH + Xanthosine 5'-phosphate in the cytoplasm. PUR26 (EC 1.1.1.205), encoded by COBRAProtein255.
- Adenosine 5'-triphosphate + Ammonia + Xanthosine 5'-phosphate → Pyrophosphate + Adenosine 5'-monophosphate + Guanosine 5'-phosphate in the cytoplasm. PUR27 (EC 6.3.5.2), encoded by COBRAProtein256.
- 5-Phospho-alpha-D-ribose 1-diphosphate + Guanine ⇌ Pyrophosphate + Guanosine 5'-phosphate in the cytoplasm. PUR29 (EC 2.4.2.8, 2.4.2.22), no gene assigned.
- Adenosine 5'-triphosphate + Guanosine 5'-phosphate ⇌ Adenosine 5'-diphosphate + Guanosine 5'-diphosphate in the cytoplasm. PUR33 (EC 2.7.4.8), encoded by COBRAProtein259.
- Adenosine 5'-diphosphate + 2'-Deoxyadenosine 5'-diphosphate ⇌ Adenosine 5'-triphosphate + 2'-Deoxyadenosine 5'-phosphate in the cytoplasm. PUR18 (EC 2.7.4.3), encoded by COBRAProtein248.
- Orthophosphate(Extracellular) [extracellular] + Adenosine 5'-triphosphate [cytoplasm] + H2O [cytoplasm] → Adenosine 5'-diphosphate [cytoplasm] + 2 Orthophosphate [cytoplasm] + Hydron [cytoplasm]. Pi_abc (EC 7.3.2.1), no gene assigned.
- Adenosine 5'-triphosphate + dGMP ⇌ Adenosine 5'-diphosphate + 2'-Deoxyguanosine 5'-diphosphate in the cytoplasm. PUR48 (EC 2.7.4.8), encoded by COBRAProtein259.
- H2O + Adenosine 5'-diphosphate + Carbamoyl phosphate → Adenosine 5'-triphosphate + Ammonia + Bicarbonate in the cytoplasm. PUR51 (EC 2.7.2.2), encoded by COBRAProtein199.
- Adenosine 5'-triphosphate + H2O + L-Glutamine + 5'-Phosphoribosyl-N-formylglycinamide → Adenosine 5'-diphosphate + Orthophosphate + L-Glutamate + 2-(Formamido)-N1-(5'-phosphoribosyl)acetamidine in the cytoplasm. PUR5 (EC 6.3.5.3), encoded by COBRAProtein241.
- Adenosine 5'-triphosphate + 2'-Deoxyadenosine 5'-diphosphate ⇌ Adenosine 5'-diphosphate + 2'-Deoxyadenosine 5'-triphosphate in the cytoplasm. PUR55 (EC 2.7.4.6), no gene assigned.
- Adenosine 5'-triphosphate + 2-(Formamido)-N1-(5'-phosphoribosyl)acetamidine → Adenosine 5'-diphosphate + Orthophosphate + Aminoimidazole ribotide in the cytoplasm. PUR6 (EC 6.3.3.1), encoded by COBRAProtein242.
- CO2 + Aminoimidazole ribotide ⇌ 1-(5-Phospho-D-ribosyl)-5-amino-4-imidazolecarboxylate in the cytoplasm. PUR43 (EC 4.1.1.21), no gene assigned.
- Adenosine 5'-triphosphate + Formate → H2O + CO2 + 2'-Deoxyadenosine 5'-triphosphate in the cytoplasm. PUR14 (EC 1.1.98.6), no gene assigned.
- Adenosine 5'-triphosphate + H2O + L-Glutamine + Xanthosine 5'-phosphate → L-Glutamate + Pyrophosphate + Adenosine 5'-monophosphate + Guanosine 5'-phosphate in the cytoplasm. PUR28 (EC 1.1.1.205), encoded by COBRAProtein256.
- H2O + Guanosine 5'-phosphate → Orthophosphate + Guanosine in the cytoplasm. PUR41 (EC 3.1.3.5), encoded by COBRAProtein260.
- Orthophosphate + Guanosine ⇌ D-Ribose 1-phosphate + Guanine in the cytoplasm. PUR42 (EC 2.4.2.1), encoded by COBRAProtein252.
- H2O + Guanine → Ammonia + Xanthine in the cytoplasm. PUR30 (EC 3.5.4.3), encoded by COBRAProtein258.
- 5-Phospho-alpha-D-ribose 1-diphosphate + Xanthine ⇌ Pyrophosphate + Xanthosine 5'-phosphate in the cytoplasm. PUR31 (EC 2.4.2.8, 2.4.2.22), no gene assigned.
- H2O + Xanthosine 5'-phosphate → Orthophosphate + Xanthosine in the cytoplasm. PUR40 (EC 3.1.3.5), encoded by COBRAProtein260.
- Orthophosphate + Xanthosine ⇌ D-Ribose 1-phosphate + Xanthine in the cytoplasm. PUR32 (EC 2.4.2.1), encoded by COBRAProtein252.
- Adenosine 5'-triphosphate + Guanosine 5'-diphosphate → Adenosine 5'-diphosphate + Guanosine 5'-triphosphate in the cytoplasm. PUR53 (EC 2.7.4.6), no gene assigned. Closed in the default model.
- Formate + Guanosine 5'-triphosphate → H2O + CO2 + 2'-Deoxyguanosine 5'-triphosphate in the cytoplasm. PUR35 (EC 1.1.98.6), no gene assigned.
- Phosphoenolpyruvate + 2'-Deoxyguanosine 5'-diphosphate ⇌ Pyruvate + 2'-Deoxyguanosine 5'-triphosphate in the cytoplasm. PUR36 (EC 2.7.1.40), no gene assigned.
- Adenosine 5'-triphosphate + 2'-Deoxyguanosine 5'-diphosphate → Adenosine 5'-diphosphate + 2'-Deoxyguanosine 5'-triphosphate in the cytoplasm. PUR54 (EC 2.7.4.6), no gene assigned. Closed in the default model.
- H2O + 2'-Deoxyadenosine 5'-phosphate ⇌ Orthophosphate + Deoxyadenosine in the cytoplasm. PUR47 (EC 3.1.3.5), encoded by COBRAProtein260.
- Orthophosphate + Deoxyadenosine → 2-Deoxy-D-ribose 1-phosphate + Adenine in the cytoplasm. PUR19 (EC 2.4.2.1), encoded by COBRAProtein252.
- Guanosine 5'-diphosphate + Reduced thioredoxin → H2O + Oxidized thioredoxin + 2'-Deoxyguanosine 5'-diphosphate in the cytoplasm. PUR37 (EC 1.17.4.1), encoded by COBRAProtein251.
- H2O + Inosine 5'-monophosphate → Orthophosphate + Inosine in the cytoplasm. PUR39 (EC 3.1.3.5), encoded by COBRAProtein260.
- 1-(5'-Phosphoribosyl)-5-amino-4-(N-succinocarboxamide)-imidazole ⇌ Fumarate + 1-(5'-Phosphoribosyl)-5-amino-4-imidazolecarboxamide in the cytoplasm. PUR8 (EC 4.3.2.2), encoded by COBRAProtein244.
- 1-(5'-Phosphoribosyl)-5-amino-4-imidazolecarboxamide + 10-Formyltetrahydrofolate ⇌ Tetrahydrofolate + 1-(5'-Phosphoribosyl)-5-formamido-4-imidazolecarboxamide in the cytoplasm. PUR9 (EC 2.1.2.3), no gene assigned.
- 5'-Phosphoribosylglycinamide + 10-Formyltetrahydrofolate ⇌ Tetrahydrofolate + 5'-Phosphoribosyl-N-formylglycinamide in the cytoplasm. PUR3 (EC 2.1.2.2), encoded by COBRAProtein240.
- H2O + 5'-Phosphoribosylglycinamide + 5,10-Methenyltetrahydrofolate → Tetrahydrofolate + 5'-Phosphoribosyl-N-formylglycinamide in the cytoplasm. PUR4 (EC 2.1.2.2), encoded by COBRAProtein240.
- H2O + 5'-Phosphoribosylglycinamide + 5,10-Methenyltetrahydrofolate → Tetrahydrofolate + 5'-Phosphoribosyl-N-formylglycinamide in the cytoplasm. FOLATE22 (EC 2.1.2.2), encoded by COBRAProtein240.
- H2O + ADP-ribose → Adenosine 5'-monophosphate + D-Ribose 5-phosphate in the cytoplasm. PUR52 (EC 3.6.1.13), encoded by COBRAProtein374.

Genes: COBRAProtein238, COBRAProtein239, COBRAProtein240, COBRAProtein241, COBRAProtein242, COBRAProtein243, COBRAProtein244, COBRAProtein247, COBRAProtein248, COBRAProtein251, COBRAProtein252, COBRAProtein253, COBRAProtein254, COBRAProtein255, COBRAProtein256, COBRAProtein258, COBRAProtein259, COBRAProtein260, COBRAProtein199, COBRAProtein374

Subsystem: Purine metabolism